Organism: Schizosaccharomyces pombe 972h-

Components:
- clr2 (Cryptic loci regulator 2, UniProt O13881)
- clr1 (Cryptic loci regulator protein 1, UniProt O74808), 1 copy
- clr3 (Histone deacetylase clr3, UniProt P56523)
- mit1 (ATP-dependent chromatin remodeler mit1, UniProt Q9P793), 1 copy

EC: 3.6.4, 3.5.1.98
Rhea reactions: RHEA:58196
PDB structures: 5ikf, 5ikj
Evidence: biological system reconstruction evidence based on inference from background scientific knowledge used in manual assertion (ECO:0005547)
References: PMID 27105116, PMID 17289569

Complex: Snf2/HDAC repressor complex
Complex Portal accession: CPX-9261
Also called: SHREC complex

Corepressor complex that couples histone deacetylase and ATP-dependent chromatin remodeling activities. It regulates the higher-order structure of chromatin, making chromatin more compact by removing acetyl groups from nucleosomes, and has important roles in the regulation of gene expression and DNA damage repair. The complex is recruited to heterochromatin by chp2 (O42934).

Properties: SHREC consists of two sub-complexes - the mit1 chromatin remodeler and the clr2-clr3 histone deacetylase module.linked by the long flexible clr1 scaffold protein that binds the remodeler at its N- terminus, and the HDAC module at its C-terminal end

Gene Ontology: SHREC complex (GO:0070824); ATP-dependent chromatin remodeler activity (GO:0140658); histone deacetylase activity (GO:0004407); chromatin remodeling (GO:0006338); heterochromatin formation (GO:0031507)